esrra, estrogen-related receptor alpha (Danio rerio)
====================================================

Lipid-related gene in the LIPID MAPS Proteome Database (LMP011741). Gene ID 405891. UniProt Q6Q6F6.

Synonyms: err1; erra; esrral; erralpha
Similarity: Belongs to the nuclear hormone receptor family.
Similarity: Belongs to the nuclear hormone receptor family. NR3 subfamily.
Similarity: Contains nuclear receptor DNA-binding domain.
Subcellular Location: Nucleus .
GO function: sequence-specific DNA binding (IEA); sequence-specific DNA binding transcription factor activity (IDA); steroid binding (IEA); steroid hormone receptor activity (IEA); zinc ion binding (IEA)
GO process: cell migration involved in gastrulation (IMP); transcription, DNA-templated (IDA)
GO component: nucleus (IC)
Domains: Nuclear hormone receptor, ligand-binding; Nuclear hormone receptor, ligand-binding, core; Oestrogen receptor/oestrogen-related receptor; Oestrogen-related receptor; Steroid hormone receptor; Zinc finger, NHR/GATA-type; Zinc finger, nuclear hormone receptor-type